RHEA:57840: 1D-myo-inositol 1,3-bisphosphate + H2O = 1D-myo-inositol 1-phosphate + phosphate

Left side:
- 1D-myo-inositol 1,3-bisphosphate [1D-myo-inositol 1,3-biphosphate(4−)]: CHEBI:83242; formula C6H10O12P2, charge -4; SMILES O=P([O-])([O-])O[C@@H]1[C@H](O)[C@H](OP(=O)([O-])[O-])[C@@H](O)[C@H](O)[C@H]1O
- H2O [water]: CHEBI:15377; formula H2O, charge 0; SMILES O
Right side:
- 1D-myo-inositol 1-phosphate [1D-myo-inositol 1-phosphate(2−)]: CHEBI:58433; formula C6H11O9P, charge -2; SMILES O=P([O-])([O-])O[C@@H]1[C@H](O)[C@H](O)[C@@H](O)[C@H](O)[C@H]1O
- phosphate [hydrogenphosphate]: CHEBI:43474; formula HO4P, charge -2; SMILES O=P([O-])([O-])O
Reaction SMILES (left to right): O=P([O-])([O-])O[C@@H]1[C@H](O)[C@H](OP(=O)([O-])[O-])[C@@H](O)[C@H](O)[C@H]1O.[H]O[H]>>O=P([O-])([O-])O[C@@H]1[C@H](O)[C@H](O)[C@@H](O)[C@H](O)[C@H]1O.O=P([O-])([O-])O
Status: approved, chemically balanced.
Gene Ontology function: GO:0016312 inositol bisphosphate phosphatase activity
Cross-references: Reactome R-HSA-6809561.4; Reactome R-HSA-6809565.5

Enzymes curated in Swiss-Prot (3 proteins, 3 organisms):
- Mus musculus (Mouse): Mtmr7, Phosphatidylinositol-3-phosphate phosphatase MTMR7 (Q9Z2C9; experimental; PMID:12890864)
- Homo sapiens (Human): MTMR7, Phosphatidylinositol-3-phosphate phosphatase MTMR7 (Q9Y216; by similarity)
- Pongo abelii (Sumatran orangutan) (Pongo pygmaeus abelii): MTMR7, Phosphatidylinositol-3-phosphate phosphatase MTMR7 (Q5R6F6; by similarity)

Literature: PMID:12890864
